CIAO2A (Homo sapiens): relations recorded in Comparative Toxicogenomics Database
Gene-to-gene relations here were derived automatically, often by joining two papers through a shared chemical. They need not mean that one gene acts on the other.

CIAO2A has its state changed by AQP7 [PMID 11972053, 32406909]; AQP9 [PMID 11972053, 19341753, 32406909]; AS3MT [PMID 28537708, 32406909]; CTSL [PMID 23968587, 32406909]; GSTO1 [PMID 16930657, 32406909]; PNP [PMID 12928150, 19248796, 32406909]; SLCO1B1 [PMID 16479312, 32406909].
CIAO2A is affected by CGP 52608 [PMID 28238834]; aflatoxin B1 [PMID 27153756]; antimycin A [PMID 33512557]; arsenite(3-) [PMID 32406909]; bisphenol A [PMID 33376534]; cadmium atom [PMID 23369406]; cisplatin [PMID 27392435]; copper(II) sulfate [PMID 19549813]; cyclosporin A [PMID 20106945, 25562108]; dicrotophos [PMID 28302478]; doxorubicin [PMID 29803840]; ivermectin [PMID 32959892]; paracetamol [PMID 29067470, 33387578]; perfluorobutanesulfonic acid [PMID 33772556]; perfluorooctane-1-sulfonic acid [PMID 33772556]; perfluorooctanoic acid [PMID 33772556]; rotenone [PMID 33512557]; sodium arsenite [PMID 29361514, 34032870]; urethane [PMID 28818685].
CIAO2A is in a complex with G3BP1; RORA.